Purine biosynthesis
Signed pathway graph from Reactome. Organism: Homo sapiens.
Genes (2): GMPS, GUK1

- ATP activates or gives rise to (+) PPi; GMP; L-Glutamate; AMP; dATP; dADP; dGTP; dGDP; ADP; GDP
- H2O activates or gives rise to (+) PPi; GMP; L-Glutamate; AMP
- L-Glutamine activates or gives rise to (+) PPi; GMP; L-Glutamate; AMP
- XMP activates or gives rise to (+) PPi; GMP; L-Glutamate; AMP
- GMP activates or gives rise to (+) ADP; GDP
- GUK1 activates or gives rise to (+) ADP; GDP
- dAMP activates or gives rise to (+) ADP; dADP
- dADP activates or gives rise to (+) dATP; ADP
- dGMP activates or gives rise to (+) dGDP; ADP
- dGDP activates or gives rise to (+) dGTP; ADP
- GMPS activates or gives rise to (+) AMP
- nucleoside diphosphate kinase A,B heterohexamer activates or gives rise to (+) ADP